Mainly
Organism: Homo sapiens
Source: UniProt tissue, tissue

Members (13):
ANP32CP, CCDC66, CLCA4, CLDN8, NTRK3, PANK4, PARP2, POU2AF1, PSCA, SLC1A6, SSX2IP, UBE2G1, ULK4